Pathway figure: Proposed model of PIP2 and CapZ mechanotransduction in cardiac myocytes
Paper: Phosphoinositide Signaling and Mechanotransduction in Cardiovascular Biology and Disease. Amanda Krajnik, et al. Front Cell Dev Biol. 2020;8:595849. PMC7767973, F3
Automatic matches of the figure's words to Homo sapiens gene names (unchecked): PTK2, ROCK1, ROCK2, PIKFYVE, CAPZA1, CAPZA2, CAPZB, ACTA1, ACTA2, ACTB, ACTC1, ACTG1, ACTG2

Caption: Proposed model of PIP2 and CapZ mechanotransduction in cardiac myocytes. Diagram of the proposed model for the mechanism of PIP2 association with CapZ because of mechanical stimuli. Mechanical strain activates the ROCK pathway when there is an increase in mechanosensitive FAK activation, which results in PIP5K phosphorylating PI4P into PIP2. PIP2 phosphorylates CapZ, which mediates its uncapping from α-actin. This results in pathological actin filament remodeling and cardiac hypertrophy. PIP2 is highlighted in and colored red. CapZα1 and CapZβ1 are colored blue to represent their association with PIP2 as well as their intricacy with biomechanically sensitive actin filament remodeling and pathological cardiac hypertrophy.
